MNXR148472: glutathione:poly(4-glutamyl-cysteinyl)glycine 4-glutamylcysteinyltransferase

Reaction: [Glu(-Cys)]n-Gly + H(+) + glutathione = glycine + [Glu(-Cys)]n+1-Gly
Mass and charge balanced.
Compounds:
- [Glu(-Cys)]n-Gly (MNXM1371180; chebi:17726), C10H17N3O6S, charge 0, SMILES N[C@@H](CCC(=O)N[C@@H](CS)C(=O)NCC(=O)O)C(=O)O
- H(+) (MNXM1; mnx:PROTON), H, charge 1, SMILES [H+]
- glutathione (MNXM490899; chebi:57925), C10H16N3O6S, charge -1, SMILES [NH3+][C@@H](CCC(=O)N[C@@H](CS)C(=O)NCC(=O)[O-])C(=O)[O-]
- glycine (MNXM29; chebi:57305), C2H5NO2, charge 0, SMILES [NH3+]CC(=O)[O-]
- [Glu(-Cys)]n+1-Gly (MNXM729987; keggC:C02755), C18H29N5O10S2, charge 0, SMILES N[C@@H](CCC(=O)N[C@@H](CS)C(=O)N[C@@H](CCC(=O)N[C@@H](CS)C(=O)NCC(=O)O)C(=O)O)C(=O)O
EC numbers: 2.3.2.15 (glutathione gamma-glutamylcysteinyltransferase)

The same reaction in each source database:
- KEGG R03956 (glutathione:poly(4-glutamyl-cysteinyl)glycine 4-glutamylcysteinyltransferase): Glutathione + [Glu(-Cys)]n-Gly <=> Glycine + [Glu(-Cys)]n+1-Gly
